Mechanical Stretching Simulates Cardiac Physiology and Pathology through Mechanosensor Piezo1
PMC6262272

Candidate Homo sapiens genes, from OCR of the figure and alias matching: PIEZO1, LRP6, CTNNB1
